VPS8 (vacuolar protein sorting 8 homolog (S. cerevisiae))
Signalling relations curated in SPIKE. Organism: Homo sapiens.

- Interacts with: SMAD9 (Y2H) [PMID 15231748]